Category: Uterine cervix
Organism: Homo sapiens
Source: UniProt tissue, tissue

Members (3):
LETMD1, POU5F1B, ST20